PANK4 (Homo sapiens): relations recorded in PhosphoSitePlus

PANK4 has its phosphorylation controlled by AKT1 [PMID 20736484, 23312004, 23749302, 24667141, 24719451, 24782546 and 4 more].